Reaction: cyclo(L-leucyl-L-leucyl) + 6 a reduced ferredoxin [iron-sulfur] cluster + 4 H(+) + 3 O2 = pulcherriminic acid + 6 an oxidized ferredoxin [iron-sulfur] cluster + 4 H2O
Mass and charge balanced.
Compounds:
- cyclo(L-leucyl-L-leucyl) (MNXM104156; chebi:67269), C12H22N2O2, charge 0, SMILES CC(C)C[C@@H]1NC(=O)[C@H](CC(C)C)NC1=O
- a reduced ferredoxin [iron-sulfur] cluster (MNXM169; metacycM:Reduced-ferredoxins), Fe2S2*8, charge 1, SMILES [*][*][Fe+2]1([*][*])[S-2][Fe+3]([*][*])([*][*])[S-2]1
- H(+) (MNXM1; mnx:PROTON), H, charge 1, SMILES [H+]
- O2 (MNXM735438; chebi:15379), O2, charge 0, SMILES O=O
- pulcherriminic acid (MNXM108321; chebi:77663), C12H18N2O4, charge -2, SMILES CC(C)CC1=C([O-])[N+]([O-])=C(CC(C)C)C([O-])=[N+]1[O-]
- an oxidized ferredoxin [iron-sulfur] cluster (MNXM178; metacycM:Oxidized-ferredoxins), Fe2S2*8, charge 2, SMILES [*][*][Fe+3]1([*][*])[S-2][Fe+3]([*][*])([*][*])[S-2]1
- H2O (WATER; mnx:WATER), H2O, charge 0, SMILES [H]O[H]

The same reaction in each source database:
- KEGG: Cyclo(L-leucyl-L-leucyl) + 6 Reduced ferredoxin + 3 Oxygen <=> Pulcherriminic acid + 6 Oxidized ferredoxin + 4 H2O
- MetaCyc: cyclo(L-leucyl-L-leucyl) + 6 a reduced ferredoxin [iron-sulfur] cluster + 3 dioxygen + 4 H+ => pulcherriminic acid + 6 an oxidized ferredoxin [iron-sulfur] cluster + 4 H2O
- ModelSEED: 3 O2 + 4 H+ + 6 Reducedferredoxin + Cyclo(L-leucyl-L-leucyl) = 4 H2O + 6 Oxidizedferredoxin + Pulcherriminic acid

Names: cyclo(L-leucyl-L-leucyl),reduced-ferredoxin:oxygen oxidoreductase (N-hydroxylating,aromatizing); pulcherriminic acid synthase
EC numbers: 1.14.15.13 (pulcherriminic acid synthase)
Source identifiers: KEGG R10322, MetaCyc RXN-14312, ModelSEED rxn40154
MetaNetX MNXR113678
